Reaction: NADH + Unknown = Dihydrophytal + NAD(+) + H2O
Not balanced or not checked.
Compounds:
- NADH (MNXM10; chebi:57945), C21H27N7O14P2, charge -2, SMILES NC(=O)C1=CN([C@@H]2O[C@H](COP(=O)([O-])OP(=O)([O-])OC[C@H]3O[C@@H](N4C=NC5=C4N=CN=C5N)[C@H](O)[C@@H]3O)[C@@H](O)[C@H]2O)C=CC1
- Unknown (MNXM1104963; sabiorkM:7)
- Dihydrophytal (MNXM167644; sabiorkM:20837)
- NAD(+) (MNXM8; chebi:57540), C21H26N7O14P2, charge -1, SMILES NC(=O)C1=CC=C[N+]([C@@H]2O[C@H](COP(=O)([O-])OP(=O)([O-])OC[C@H]3O[C@@H](N4C=NC5=C4N=CN=C5N)[C@H](O)[C@@H]3O)[C@@H](O)[C@H]2O)=C1
- H2O (WATER; mnx:WATER), H2O, charge 0, SMILES [H]O[H]

The same reaction in each source database:
- SABIO-RK: NAD+ + H2O + Dihydrophytal = Unknown + NADH + H+

Names: long-chain-aldehyde dehydrogenase
EC numbers: 1.2.1.48 (long-chain-aldehyde dehydrogenase)
Source identifiers: SABIO-RK 6794
MetaNetX MNXR132953
